Organism: Clostridia-1
Source: RegPrecise 3
Regulator type: Transcription factor
Regulation mode: repressor
Genomes: Clostridium beijerincki NCIMB 8052 (3 genes); Clostridium perfringens ATCC 13124 (6 genes); Clostridium tetani E88 (7 genes); Clostridium acetobutylicum ATCC 824 (16 genes); Clostridium novyi NT (15 genes); Clostridium botulinum A str. ATCC 3502 (7 genes); Clostridium kluyveri DSM 555 (13 genes); Clostridium butyricum 5521 (5 genes)
Most common sites: ATGCATAAATATAAAT, TTGAATAATTATAAAA, TTGCATAATTATAATA, ATGTATAATTATTTAT, ATGTATAATTATAAAA, TTTTATAATTTTAAAA

Regulated gene orthologs, most conserved first:
- argG (Argininosuccinate synthase (EC 6.3.4.5)): 8 of 8 genomes (Cbei_4515, CPF_0683, CTC00561, CAC0973, NT01CX_0135, CBO2670, CKL_0981, CBY_1679)
- argH (Argininosuccinate lyase (EC 4.3.2.1)): 8 of 8 genomes (Cbei_4516, CPF_0682, CTC00562, CAC0974, NT01CX_0134, CBO2669, CKL_0982, CBY_1678)
- artP (Arginine ABC transporter, substrate-binding protein): 5 of 8 genomes (Cbei_4781, CPF_0581, NT01CX_0932, CBO2018, CBY_1781)
- argT (Predicted arginine uptake transporter): 5 of 8 genomes (CPF_2910, CTC00841, NT01CX_1828, CBO1788, CBY_2294)
- artQ2 (Arginine ABC transporter, permease protein): 4 of 8 genomes (CTC00559, CAC0377, NT01CX_0137, CKL_0979)
- artM2 (Arginine ABC transporter, ATP-binding protein): 4 of 8 genomes (CTC00560, CAC0378, NT01CX_0136, CKL_0980)
- argC (N-acetyl-gamma-glutamyl-phosphate reductase (EC 1.2.1.38)): 4 of 8 genomes (CAC2390, NT01CX_2379, CKL_1553, CBY_1677)
- artQ (Arginine ABC transporter, permease protein): 3 of 8 genomes (CPF_0582, NT01CX_0933, CBO2017)
- artM (Arginine ABC transporter, ATP-binding protein): 3 of 8 genomes (CPF_0583, NT01CX_0934, CBO2016)
- artP2 (Arginine ABC transporter, substrate-binding protein): 3 of 8 genomes (CTC00557, NT01CX_0138, CKL_2377)
- argJ (Glutamate N-acetyltransferase (EC 2.3.1.35) / N-acetylglutamate synthase (EC 2.3.1.1)): 3 of 8 genomes (CAC3020, NT01CX_2378, CKL_1554)
- argB (Acetylglutamate kinase (EC 2.7.2.8)): 3 of 8 genomes (CAC2389, NT01CX_2380, CKL_1555)
- argD (Acetylornithine aminotransferase (EC 2.6.1.11)): 3 of 8 genomes (CAC2388, NT01CX_2381, CKL_1556)
- carA (Carbamoyl-phosphate synthase small chain (EC 6.3.5.5)): 2 of 8 genomes (CAC2645, NT01CX_0383)
- carB (Carbamoyl-phosphate synthase large chain (EC 6.3.5.5)): 2 of 8 genomes (CAC2644, NT01CX_0382)
- argF (Ornithine carbamoyltransferase (EC 2.1.3.3)): 1 of 8 genomes (CKL_2376)
- carA2 (Carbamoyl-phosphate synthase small chain (EC 6.3.5.5)): 1 of 8 genomes (CKL_2375)
- carB2 (Carbamoyl-phosphate synthase large chain (EC 6.3.5.5)): 1 of 8 genomes (CKL_2374)

Regulog: ArgR - Clostridia-1
Biological process: Arginine biosynthesis
Effector: Arginine
Regulator family: ArgR
